1,2-dioleoyloxy-3-(trimethylammonium)propane
Mus musculus, Comparative Toxicogenomics Database, MeSH C070046

Interactions in context:
- [Cholesterol co-treated with 1,2-dioleoyloxy-3-(trimethylammonium)propane] results in increased expression of ANXA2 mRNA (PMID 22129739)
- [Cholesterol co-treated with 1,2-dioleoyloxy-3-(trimethylammonium)propane] results in increased expression of APOL7C mRNA (PMID 22129739)
- [Cholesterol co-treated with 1,2-dioleoyloxy-3-(trimethylammonium)propane] results in increased expression of CCL2 mRNA (PMID 22129739)
- [Cholesterol co-treated with 1,2-dioleoyloxy-3-(trimethylammonium)propane] results in increased expression of CCL7 mRNA (PMID 22129739)
- [Cholesterol co-treated with 1,2-dioleoyloxy-3-(trimethylammonium)propane] results in increased expression of CDK5R2 mRNA (PMID 22129739)
- [Cholesterol co-treated with 1,2-dioleoyloxy-3-(trimethylammonium)propane] results in increased expression of CDKN1A mRNA (PMID 22129739)
- [Cholesterol co-treated with 1,2-dioleoyloxy-3-(trimethylammonium)propane] results in increased expression of CHIL3 mRNA (PMID 22129739)
- [Cholesterol co-treated with 1,2-dioleoyloxy-3-(trimethylammonium)propane] results in increased expression of CRYBB3 mRNA (PMID 22129739)
- [Cholesterol co-treated with 1,2-dioleoyloxy-3-(trimethylammonium)propane] results in increased expression of CXCL9 mRNA (PMID 22129739)
- [Cholesterol co-treated with 1,2-dioleoyloxy-3-(trimethylammonium)propane] results in increased expression of EGFR mRNA (PMID 22129739)
- [Cholesterol co-treated with 1,2-dioleoyloxy-3-(trimethylammonium)propane] results in increased expression of EIF4A1 mRNA (PMID 22129739)
- [Cholesterol co-treated with 1,2-dioleoyloxy-3-(trimethylammonium)propane] results in increased expression of ESM1 mRNA (PMID 22129739)
- [Cholesterol co-treated with 1,2-dioleoyloxy-3-(trimethylammonium)propane] results in increased expression of FAS mRNA (PMID 22129739)
- [Cholesterol co-treated with 1,2-dioleoyloxy-3-(trimethylammonium)propane] results in increased expression of GADD45G mRNA (PMID 22129739)
- [Cholesterol co-treated with 1,2-dioleoyloxy-3-(trimethylammonium)propane] results in increased expression of GBP2 mRNA (PMID 22129739)
- [Cholesterol co-treated with 1,2-dioleoyloxy-3-(trimethylammonium)propane] results in increased expression of GBP4 mRNA (PMID 22129739)
- [Cholesterol co-treated with 1,2-dioleoyloxy-3-(trimethylammonium)propane] results in increased expression of GBP9 mRNA (PMID 22129739)
- [Cholesterol co-treated with 1,2-dioleoyloxy-3-(trimethylammonium)propane] results in increased expression of GTF3C6 mRNA (PMID 22129739)
- [Cholesterol co-treated with 1,2-dioleoyloxy-3-(trimethylammonium)propane] results in increased expression of GZMA mRNA (PMID 22129739)
- [Cholesterol co-treated with 1,2-dioleoyloxy-3-(trimethylammonium)propane] results in increased expression of GZMB mRNA (PMID 22129739)
- [Cholesterol co-treated with 1,2-dioleoyloxy-3-(trimethylammonium)propane] results in increased expression of H2-M10.2 mRNA (PMID 22129739)
- [Cholesterol co-treated with 1,2-dioleoyloxy-3-(trimethylammonium)propane] results in increased expression of H2-T24 mRNA (PMID 22129739)
- [Cholesterol co-treated with 1,2-dioleoyloxy-3-(trimethylammonium)propane] results in increased expression of HACL1 mRNA (PMID 22129739)
- [Cholesterol co-treated with 1,2-dioleoyloxy-3-(trimethylammonium)propane] results in increased expression of IFI27L2B mRNA (PMID 22129739)
- [Cholesterol co-treated with 1,2-dioleoyloxy-3-(trimethylammonium)propane] results in increased expression of IFI44 mRNA (PMID 22129739)
- [Cholesterol co-treated with 1,2-dioleoyloxy-3-(trimethylammonium)propane] results in increased expression of IFIT3 mRNA (PMID 22129739)
- [Cholesterol co-treated with 1,2-dioleoyloxy-3-(trimethylammonium)propane] results in increased expression of IGFBP1 mRNA (PMID 22129739)
- [Cholesterol co-treated with 1,2-dioleoyloxy-3-(trimethylammonium)propane] results in increased expression of IL18BP mRNA (PMID 22129739)
- [Cholesterol co-treated with 1,2-dioleoyloxy-3-(trimethylammonium)propane] results in increased expression of IRF7 mRNA (PMID 22129739)
- [Cholesterol co-treated with 1,2-dioleoyloxy-3-(trimethylammonium)propane] results in increased expression of ISG15 mRNA (PMID 22129739)
- [Cholesterol co-treated with 1,2-dioleoyloxy-3-(trimethylammonium)propane] results in increased expression of LCN2 mRNA (PMID 22129739)
- [Cholesterol co-treated with 1,2-dioleoyloxy-3-(trimethylammonium)propane] results in increased expression of LY6A mRNA (PMID 22129739)
- [Cholesterol co-treated with 1,2-dioleoyloxy-3-(trimethylammonium)propane] results in increased expression of LY6C mRNA (PMID 22129739)
- [Cholesterol co-treated with 1,2-dioleoyloxy-3-(trimethylammonium)propane] results in increased expression of LY6E mRNA (PMID 22129739)
- [Cholesterol co-treated with 1,2-dioleoyloxy-3-(trimethylammonium)propane] results in increased expression of MARCO mRNA (PMID 22129739)
- [Cholesterol co-treated with 1,2-dioleoyloxy-3-(trimethylammonium)propane] results in increased expression of MIA2 mRNA (PMID 22129739)
- [Cholesterol co-treated with 1,2-dioleoyloxy-3-(trimethylammonium)propane] results in increased expression of MPEG1 mRNA (PMID 22129739)
- [Cholesterol co-treated with 1,2-dioleoyloxy-3-(trimethylammonium)propane] results in increased expression of MS4A4C mRNA (PMID 22129739)
- [Cholesterol co-treated with 1,2-dioleoyloxy-3-(trimethylammonium)propane] results in increased expression of MT1 mRNA (PMID 22129739)
- [Cholesterol co-treated with 1,2-dioleoyloxy-3-(trimethylammonium)propane] results in increased expression of MT2 mRNA (PMID 22129739)
- [Cholesterol co-treated with 1,2-dioleoyloxy-3-(trimethylammonium)propane] results in increased expression of MUP6 mRNA (PMID 22129739)
- [Cholesterol co-treated with 1,2-dioleoyloxy-3-(trimethylammonium)propane] results in increased expression of NAB2 mRNA (PMID 22129739)
- [Cholesterol co-treated with 1,2-dioleoyloxy-3-(trimethylammonium)propane] results in increased expression of OAS1A mRNA (PMID 22129739)
- [Cholesterol co-treated with 1,2-dioleoyloxy-3-(trimethylammonium)propane] results in increased expression of OAS1F mRNA (PMID 22129739)
- [Cholesterol co-treated with 1,2-dioleoyloxy-3-(trimethylammonium)propane] results in increased expression of OAS3 mRNA (PMID 22129739)
- [Cholesterol co-treated with 1,2-dioleoyloxy-3-(trimethylammonium)propane] results in increased expression of OASL2 mRNA (PMID 22129739)
- [Cholesterol co-treated with 1,2-dioleoyloxy-3-(trimethylammonium)propane] results in increased expression of OR1J14 mRNA (PMID 22129739)
- [Cholesterol co-treated with 1,2-dioleoyloxy-3-(trimethylammonium)propane] results in increased expression of OR52R1 mRNA (PMID 22129739)
- [Cholesterol co-treated with 1,2-dioleoyloxy-3-(trimethylammonium)propane] results in increased expression of OR5W20 mRNA (PMID 22129739)
- [Cholesterol co-treated with 1,2-dioleoyloxy-3-(trimethylammonium)propane] results in increased expression of ORM3 mRNA (PMID 22129739)
- [Cholesterol co-treated with 1,2-dioleoyloxy-3-(trimethylammonium)propane] results in increased expression of OTOF mRNA (PMID 22129739)
- [Cholesterol co-treated with 1,2-dioleoyloxy-3-(trimethylammonium)propane] results in increased expression of PCBP1 mRNA (PMID 22129739)
- [Cholesterol co-treated with 1,2-dioleoyloxy-3-(trimethylammonium)propane] results in increased expression of PPP1R3G mRNA (PMID 22129739)
- [Cholesterol co-treated with 1,2-dioleoyloxy-3-(trimethylammonium)propane] results in increased expression of PSRC1 mRNA (PMID 22129739)
- [Cholesterol co-treated with 1,2-dioleoyloxy-3-(trimethylammonium)propane] results in increased expression of PYCARD mRNA (PMID 22129739)
- [Cholesterol co-treated with 1,2-dioleoyloxy-3-(trimethylammonium)propane] results in increased expression of RPS21 mRNA (PMID 22129739)
- [Cholesterol co-treated with 1,2-dioleoyloxy-3-(trimethylammonium)propane] results in increased expression of SAA1 mRNA (PMID 22129739)
- [Cholesterol co-treated with 1,2-dioleoyloxy-3-(trimethylammonium)propane] results in increased expression of SAA2 mRNA (PMID 22129739)
- [Cholesterol co-treated with 1,2-dioleoyloxy-3-(trimethylammonium)propane] results in increased expression of SAA3 mRNA (PMID 22129739)
- [Cholesterol co-treated with 1,2-dioleoyloxy-3-(trimethylammonium)propane] results in increased expression of SHISA5 mRNA (PMID 22129739)
- [Cholesterol co-treated with 1,2-dioleoyloxy-3-(trimethylammonium)propane] results in increased expression of SMAD3 mRNA (PMID 22129739)
- [Cholesterol co-treated with 1,2-dioleoyloxy-3-(trimethylammonium)propane] results in increased expression of SMPD3 mRNA (PMID 22129739)
- [Cholesterol co-treated with 1,2-dioleoyloxy-3-(trimethylammonium)propane] results in increased expression of SYNPO mRNA (PMID 22129739)
- [Cholesterol co-treated with 1,2-dioleoyloxy-3-(trimethylammonium)propane] results in increased expression of TAFA2 mRNA (PMID 22129739)
- [Cholesterol co-treated with 1,2-dioleoyloxy-3-(trimethylammonium)propane] results in increased expression of TFAP2E mRNA (PMID 22129739)
- [Cholesterol co-treated with 1,2-dioleoyloxy-3-(trimethylammonium)propane] results in increased expression of TFF3 mRNA (PMID 22129739)
- [Cholesterol co-treated with 1,2-dioleoyloxy-3-(trimethylammonium)propane] results in increased expression of TGTP1 mRNA (PMID 22129739)
- [Cholesterol co-treated with 1,2-dioleoyloxy-3-(trimethylammonium)propane] results in increased expression of UBD mRNA (PMID 22129739)
- [Cholesterol co-treated with 1,2-dioleoyloxy-3-(trimethylammonium)propane] results in increased expression of ZBP1 mRNA (PMID 22129739)
